Ortholog: NADH dehydrogenase (ubiquinone) 1 beta subcomplex subunit 7
KEGG ortholog K03963
Symbol: NDUFB7

## Pathways
- Oxidative phosphorylation (map00190)
- Metabolic pathways (map01100)
- Thermogenesis (map04714)
- Retrograde endocannabinoid signaling (map04723)
- Non-alcoholic fatty liver disease (map04932)
- Alzheimer disease (map05010)
- Parkinson disease (map05012)
- Amyotrophic lateral sclerosis (map05014)
- Huntington disease (map05016)
- Prion disease (map05020)
- Pathways of neurodegeneration - multiple diseases (map05022)
- Chemical carcinogenesis - reactive oxygen species (map05208)
- Diabetic cardiomyopathy (map05415)

## Modules
- NADH dehydrogenase (ubiquinone) 1 beta subcomplex (M00147)

## Diseases
- Mitochondrial complex I deficiency (H00473)

## Genes in model organisms
- Homo sapiens (human): NDUFB7
- Mus musculus (house mouse): Ndufb7
- Drosophila melanogaster (fruit fly): ND-B18
- Caenorhabditis elegans (nematode): ndub-7
- Arabidopsis thaliana (thale cress): AT2G02050
- Rattus norvegicus (rat): Ndufb7
- Danio rerio (zebrafish): ndufb7
- Oryza sativa japonica (Japanese rice): 4331499

## Cross-references
- TC: 3.D.1.6

## References
- Triepels R et al. Characterization of the human complex I NDUFB7 and 17.2-kDa cDNAs and mutational analysis of 19 genes of the HP fraction in complex I-deficient-patients. Hum Genet 106:385-91 (2000) doi:10.1007/s004390000278
